Propanoate degradation in Salmonella typhi

Class: Organic acid metabolism

Member: 2-methylcitrate dehydratase, gene prpD (STY0402), UniProt Q8Z903, EC 4.2.1.79, 4.2.1.3
  (2S,3S)-2-methylcitrate = 2-methyl-cis-aconitate + H2O [RHEA:17725]
  citrate = D-threo-isocitrate [RHEA:10336]
  Function: Involved in the catabolism of short chain fatty acids (SCFA) via the tricarboxylic acid (TCA)(acetyl degradation route) and via the 2-methylcitrate cycle I (propionate degradation route). Catalyzes the dehydration of 2-methylcitrate (2-MC) to yield the cis isomer of 2-methyl-aconitate. Could also catalyze the dehydration of citrate and the hydration of cis-aconitate.
  Evidence for the pathway: by similarity
